MNXR116369: RXN-10434.c

Reaction: L-proline + (indol-3-yl)acetate + ATP = diphosphate + (indol-3-yl)acetyl-L-proline + H(+) + AMP
Mass and charge balanced.
Compounds:
- L-proline (MNXM114; chebi:60039), C5H9NO2, charge 0, SMILES O=C([O-])[C@@H]1CCC[NH2+]1
- (indol-3-yl)acetate (MNXM383; chebi:30854), C10H8NO2, charge -1, SMILES O=C([O-])CC1=CNC2=C1C=CC=C2
- ATP (MNXM3; chebi:30616), C10H12N5O13P3, charge -4, SMILES NC1=NC=NC2=C1N=CN2[C@@H]1O[C@H](COP(=O)([O-])OP(=O)([O-])OP(=O)([O-])[O-])[C@@H](O)[C@H]1O
- diphosphate (MNXM11; chebi:33019), HO7P2, charge -3, SMILES [H]OP(=O)([O-])OP(=O)([O-])[O-]
- (indol-3-yl)acetyl-L-proline (MNXM18661; metacycM:CPD-11231), C15H15N2O3, charge -1, SMILES O=C([O-])[C@@H]1CCCN1C(=O)CC1=CNC2=CC=CC=C12
- H(+) (MNXM1; mnx:PROTON), H, charge 1, SMILES [H+]
- AMP (MNXM728294; chebi:456215), C10H12N5O7P, charge -2, SMILES NC1=NC=NC2=C1N=CN2[C@@H]1O[C@H](COP(=O)([O-])[O-])[C@@H](O)[C@H]1O
EC numbers: 6.3; 6.3.-.-

The same reaction in each source database:
- MetaCyc RXN-10434: (indol-3-yl)acetate + L-proline + ATP => H+ + (indol-3-yl)acetyl-L-proline + AMP + diphosphate
- ModelSEED rxn20908 (RXN-10434.c): ATP + L-Proline + Indoleacetate = PPi + AMP + 2 H+ + IAA-Pro
